Acetyl-CoA biosynthesis in Leifsonia xyli subsp. xyli (strain CTCB07)

Class: Metabolic intermediate biosynthesis

Sub-pathway: acetyl-CoA from acetate
Step 1 of 2: Acetate kinase, gene ackA (Lxx03420), UniProt Q6AGY7, EC 2.7.2.1
  acetate + ATP = acetyl phosphate + ADP [RHEA:11352]
  Cofactors: Mg(2+), Mn(2+)
  Location: Cytoplasm
  Function: Catalyzes the formation of acetyl phosphate from acetate and ATP. Can also catalyze the reverse reaction.
  Evidence for the pathway: by sequence model
